Pathway figure: Rice momilactones
Paper: Genetic evidence for natural product mediated plant–plant allelopathy in rice. Meimei Xu, et al. New Phytol. ;193(3):570-575. PMC3257406, Fig. 1

Caption: Rice momilactones. (a) Biosynthetic gene cluster; (b) biosynthetic pathway.
